demethylphylloquinol methyltransferase (MENG, UniProt Q3ED65)

Organism: Arabidopsis thaliana
EC: 2.1.1.-

Function
Demethylphylloquinol methyltransferase is an enzyme in the chloroplast that catalyzes a reaction in the phylloquinol biosynthesis pathway whereby demethylphylloquinol is converted into phylloquinol.

Reactions catalysed
demethylphylloquinol + S-Adenosylmethionine => Phylloquinol + S-Adenosylhomocysteine + Hydrogen Ion